(GlcNAc)1 (Man)7 (Asn)1
KEGG glycan G10674

Properties
Mass: 1338.2 (Asn)
Composition: (GlcNAc)1 (Man)7 (Asn)1

Cross-references
CCSD
GlyTouCan: G70903NP
JCGGDB: JCGG-STR007720
